Pathway: GMP biosynthesis
Organism: Pectobacterium atrosepticum (strain SCRI 1043 / ATCC BAA-672) (Erwinia carotovora subsp. atroseptica)

Class: Purine metabolism

Sub-pathway: GMP from XMP (L-Gln route)
Step 1 of 1: GMP synthase [glutamine-hydrolyzing], gene guaA (ECA3208), UniProt Q6D288, EC 6.3.5.2
  XMP + L-glutamine + ATP + H2O = GMP + L-glutamate + AMP + diphosphate + 2 H(+) [RHEA:11680]
  Function: Catalyzes the synthesis of GMP from XMP.
  Evidence for the pathway: by sequence model
